Automatic matches of the figure's words to Homo sapiens gene names (unchecked): AKAP13, RHOA, MTOR, MAP3K20, MAP2K3

Caption: Model illustrating the role of the AKAP-Lbc/p38 activation complex in the regulation of compensatory cardiac hypertrophy. AKAP-Lbc assembles a signaling complex, which includes the scaffolding protein PKNα, as well as MLTK, MKK3, and p38α. In response to pressure overload, AKAP-Lbc promotes the formation of RhoA-GTP, which in turn induces the sequential activation of PKNα, MLTK, MKK3, and p38α within the AKAP-Lbc complex. This results in the activation of the mTOR signaling pathway that controls protein synthesis and promotes compensatory cardiac hypertrophy, which temporarily preserves the function of the stressed heart.
Paper: A-Kinase Anchoring Protein Lbc Coordinates a p38 Activating Signaling Complex Controlling Compensatory Cardiac Hypertrophy. Irene Pérez López, et al. Mol Cell Biol. 2013 Aug;33(15):2903-2917. PMC3719681, F12
Pathway figure: Model illustrating the role of the AKAP-Lbc/p38 activation complex in the regulation of compensatory cardiac hypertrophy
